# ROOT_TIP

Organism: Arabidopsis thaliana
Source: PlantGSEA

PO:0000025 root tip

Genes (174):
SDT FKF1 WAV2 ABCB27 AT1G55260 MGT3 CCD8 VIN3 EXPA4 GLDP2 EXPA1 EIR1 FY LDL1 RBL RAB1C GRP2 NUC-L1 ARF19 RPS5A DCP2 CYCB1;1 CBL1 PHT4;3 CALS5
RR1 DRP5A ATE2F2 CLPB3 CUL4 CIPK1 GUT2 DOT2 PSK2 FLC AT4G33150 RVE1 EXPA10 MSL10 IAA14 CAT6 TPS7 RR12 VRN5 UGT85A4 ABI4 NCED3 DIM1A TRO PTR1
TCH2 GLDP1 GAF1 TPS8 RING1 PSK3 TPS11 AMT1;3 CCC1 QQT1 LHCB4.1 TPS9 PSK4 RBCS1A UGT85A3 STP4 VLN1 XTH19 MIRO2 XTH9 ER-ANT1 ATTPS6 PSK5 ECIP1 PTB1
KCO6 RPT2a PHB1 ELF5 SOX ATDUF1 BBM PRF3 THIC AIB PTB2 UVI4 EXPA15 PHP RAD52-1 PFN2 CYTC-1 GUT1 QQS ATSTE14B TPS5 WRKY6 LP1 AS2 STE14A
DFB RMA2 AMT1;5 IDD1 RLK902 PHB4 mSFC1 CML23 ERD14 CYP705A22 RBP1 CSP3 PDX1.2 RR2 NDT1 MSL9 UGE1 PHB2 MLO15 XF1 UGT85A2 UGT85A1 BIN4 DMS3 UGT85A7
TAA1 TSD2 FES1 UGT85A5 ROP10 ADNT1 SOS1 ZF2 SUF4 MLO12 DCP1 CIPK19 FBD1 PRF1 PYE GASA4 DRIP1 TSB2 NCED2 AFB3 AT1G64820 TPS10 FBP7 PHB6 EXPA16
ALMT1 FLS2 PHB3 RR10 DUF4 RTE1 SHS1 YUC8 LTP3 LTP5 XTH5 NDL1 MLO11 SGP1 AMT1;1 MDO1 MIPS1 RPK2 NRP1 ATCTH ABI1 CAB2 EFS MIRO1

Collection: other
